Reaction: 1,2-Diacyl-sn-glycerol(14:0/20:5(5Z,8Z,11Z,14Z,17Z)) + Phosphatidylcholine(18:2(9Z,12Z)/18:3(6Z,9Z,12Z)) = 1-18:2(9Z,12Z)-2-lysophosphatidylcholine + Triacylglycerol (14:0/20:5(5Z,8Z,11Z,14Z,17Z)/18:3(6Z,9Z,12Z))
Not balanced or not checked.
Compounds:
- 1,2-Diacyl-sn-glycerol(14:0/20:5(5Z,8Z,11Z,14Z,17Z)) (MNXM1091508; biggM:12dgr140205n3)
- Phosphatidylcholine(18:2(9Z,12Z)/18:3(6Z,9Z,12Z)) (MNXM1093784; biggM:pc182n6183n6)
- 1-18:2(9Z,12Z)-2-lysophosphatidylcholine (MNXM1091653; biggM:1agpc182)
- Triacylglycerol (14:0/20:5(5Z,8Z,11Z,14Z,17Z)/18:3(6Z,9Z,12Z)) (MNXM1094167; biggM:tag140205n3183n6)

The same reaction in each source database:
- BiGG: 1-18:2(9Z,12Z)-2-lysophosphatidylcholine + Triacylglycerol (14:0/20:5(5Z,8Z,11Z,14Z,17Z)/18:3(6Z,9Z,12Z)) = 1,2-Diacyl-sn-glycerol(14:0/20:5(5Z,8Z,11Z,14Z,17Z)) + Phosphatidylcholine(18:2(9Z,12Z)/18:3(6Z,9Z,12Z))

Names: Phospholipid: diacylglycerol acyltransferase (14:0/20:5(5Z,8Z,11Z,14Z,17Z)/18:3(6Z,9Z,12Z))

Source identifiers: BiGG PLDAGAT_MYRS_EPA_GLNA_PC_5_c
MetaNetX MNXR161648
